Tricarboxylic acid cycle in Legionella pneumophila (strain Lens)

Class: Carbohydrate metabolism

Sub-pathway: succinate from succinyl-CoA (ligase route)
Step 1 of 1: Succinate--CoA ligase [ADP-forming] subunit beta, gene sucC (lpl0580), UniProt Q5WZ04, EC 6.2.1.5
  succinyl-CoA + ADP + phosphate => succinate + ATP + CoA [RHEA:17661]
  succinyl-CoA + GDP + phosphate => GTP + succinate + CoA [RHEA:22120]
  Cofactors: Mg(2+)
  Evidence for the pathway: by sequence model
